microRNA: hsa-miR-548ax
Species: Homo sapiens
Database: miRTarBase
Content: experimentally tested microRNA to target interactions; genes are those of the organism named

Weak evidence from HITS-CLIP, PMID 19536157 (1):
- ENTHD1 (ENTH domain containing 1)

Weak evidence from HITS-CLIP, PMID 23313552 (4):
CENPQ, OLA1, SKIL, TMEM70

Weak evidence from HITS-CLIP, PMID 23824327 (10):
- NFATC2IP (nuclear factor of activated T cells 2 interacting protein)
- RNF24 (ring finger protein 24)
- MTX3 (metaxin 3)
- SRPX2 (sushi repeat containing protein X-linked 2)
- REEP3 (receptor accessory protein 3)
- HS3ST3B1 (heparan sulfate-glucosamine 3-sulfotransferase 3B1)
- TAOK3 (TAO kinase 3)
- PDE3A (phosphodiesterase 3A)
- NDUFS1 (NADH:ubiquinone oxidoreductase core subunit S1)
- JAZF1 (JAZF zinc finger 1)

Weak evidence from HITS-CLIP, PMID 27418678 (2):
- LDHA (lactate dehydrogenase A)
- PPM1N (protein phosphatase, Mg2+/Mn2+ dependent 1N (putative))

Weak evidence from PAR-CLIP, PMID 20371350 (13):
ARPP19 BBX DDX21 HIPK1 HNRNPA0 IER5 LRRC8B MTF2 MYL12B PM20D2 SF1 SPRTN TOB2

Weak evidence from PAR-CLIP, PMID 21572407 (13):
- BAG4 (BAG cochaperone 4)
- CD2AP (CD2 associated protein)
- CSDE1 (cold shock domain containing E1)
- CSRNP3 (cysteine and serine rich nuclear protein 3)
- EPHA4 (EPH receptor A4)
- GATA6 (GATA binding protein 6)
- ISG20L2 (interferon stimulated exonuclease gene 20 like 2)
- MFAP3 (microfibril associated protein 3)
- MIER3 (MIER family member 3)
- PAG1 (phosphoprotein membrane anchor with glycosphingolipid microdomains 1)
- PPP6R3 (protein phosphatase 6 regulatory subunit 3)
- SGO1 (shugoshin 1)
- TNPO1 (transportin 1)

Weak evidence from PAR-CLIP, PMID 22012620 (7):
- ARL13B (ARF like GTPase 13B)
- DBN1 (drebrin 1)
- DNAJC21 (DnaJ heat shock protein family (Hsp40) member C21)
- HECW1 (HECT, C2 and WW domain containing E3 ubiquitin protein ligase 1)
- NHSL2 (NHS like 2)
- ZBTB37 (zinc finger and BTB domain containing 37)
- ZNF264 (zinc finger protein 264)

Weak evidence from PAR-CLIP, PMID 22100165 (12):
- RIMOC1 (RAB7A interacting MON1-CCZ1 complex subunit 1)
- HHIP (hedgehog interacting protein)
- CREBZF (CREB/ATF bZIP transcription factor)
- TRIQK (triple QxxK/R motif containing)
- ZNF451 (zinc finger protein 451)
- ZNF99 (zinc finger protein 99)
- MFSD8 (major facilitator superfamily domain containing 8)
- ZBED3 (zinc finger BED-type containing 3)
- SERAC1 (serine active site containing 1)
- OR2D2 (olfactory receptor family 2 subfamily D member 2)
- ZFAND4 (zinc finger AN1-type containing 4)
- WSB1 (WD repeat and SOCS box containing 1)

Weak evidence from PAR-CLIP, PMID 22291592 (3):
- AKR1B10 (aldo-keto reductase family 1 member B10)
- MTR (5-methyltetrahydrofolate-homocysteine methyltransferase)
- XBP1P1 (X-box binding protein 1 pseudogene 1)

Weak evidence from PAR-CLIP, PMID 23446348 (6):
ZNF850, HNRNPF, USP46, PPWD1, HMGN1, STMN1

Weak evidence from PAR-CLIP, PMID 23592263 (12):
- LRRC58 (leucine rich repeat containing 58)
- RETREG3 (reticulophagy regulator family member 3)
- PIK3C2B (phosphatidylinositol-4-phosphate 3-kinase catalytic subunit type 2 beta)
- MANBAL (mannosidase beta like)
- SPRED1 (sprouty related EVH1 domain containing 1)
- ANKEF1 (ankyrin repeat and EF-hand domain containing 1)
- GLO1 (glyoxalase I)
- COASY (Coenzyme A synthase)
- MTMR6 (myotubularin related protein 6)
- CCNT1 (cyclin T1)
- HLA-B (major histocompatibility complex, class I, B)
- RAB14 (RAB14, member RAS oncogene family)

Weak evidence from PAR-CLIP, PMID 24398324 (2):
MED13, ZNF622

Weak evidence from PAR-CLIP, PMID 26701625 (3):
IER2, SART3, CRCP

Weak evidence from PAR-CLIP, PMID 27292025 (2):
AMD1 FOXK2
